Curated chemical-gene interactions, Comparative Toxicogenomics Database
Organism: Rattus norvegicus

The compound results in increased expression of mRNA:
- Cckar, Nos3 (PMID 10458643)

The compound results in decreased activity of protein modified form:
- Plg (PMID 27773435)

Interactions in context:
- the compound inhibits the reaction [PLG protein modified form results in increased expression of CCL2 mRNA] (PMID 27773435)
- the compound inhibits the reaction [Adenine results in increased expression of CCN2 mRNA] (PMID 25766432)
- the compound inhibits the reaction [PLG protein modified form results in increased expression of CCN2 mRNA] (PMID 27773435)
- the compound inhibits the reaction [Adenine results in increased expression of COL1A1 mRNA] (PMID 25766432)
- the compound inhibits the reaction [Adenine results in increased expression of COL3A1 mRNA] (PMID 25766432)
- the compound inhibits the reaction [Adenine results in increased expression of CYBB mRNA] (PMID 25766432)
- the compound inhibits the reaction [Adenine results in increased expression of NOX1 mRNA] (PMID 25766432)
- the compound inhibits the reaction [PLG protein modified form results in increased expression of TGFB1 mRNA] (PMID 27773435)
- the compound inhibits the reaction [PLG protein modified form results in increased expression of TNF mRNA] (PMID 27773435)
- the compound inhibits the reaction [Adenine results in increased expression of SERPINE1 mRNA] (PMID 25766432)
- the compound inhibits the reaction [Adenine results in increased expression of TGFB1 mRNA] (PMID 25766432)

Compound: camostat (MeSH C034532)
